2-Oxo-glutaric acid + L-Valine = L-Glutamic acid + 3-Methyl-2-oxo-butanoic acid ( Valine,Leucine and Isoleucine degradation )
Source: INOH, through Pathway Commons. Organism: Homo sapiens.
Genes (2): BCAT1, BCAT2
Small molecules (4): 2-Oxo-glutaric acid; 3-Methyl-2-oxo-butanoic acid; L-glutamic acid; L-valine
Pathway Commons derived these pairs by rule from the database's reactions. Any PMIDs belong to those reactions, and may not test the pair. Where INOH names a whole class, such as kinases, every member is listed, tested or not.

Network:
- Each of 3-Methyl-2-oxo-butanoic acid, 2-Oxo-glutaric acid, L-glutamic acid is consumed under control of BCAT1, BCAT2.
- L-valine is consumed under control of BCAT1, BCAT2 [PMID 6933702, 9165094].
- Each of 3-Methyl-2-oxo-butanoic acid, L-glutamic acid is used to produce 2-Oxo-glutaric acid, L-valine.
- Each of 2-Oxo-glutaric acid, L-valine is used to produce 3-Methyl-2-oxo-butanoic acid, L-glutamic acid.
- Each of BCAT1, BCAT2 controls production of 2-Oxo-glutaric acid, 3-Methyl-2-oxo-butanoic acid, L-glutamic acid; L-valine [PMID 6933702, 9165094].
- 3-Methyl-2-oxo-butanoic acid reacts with L-glutamic acid.
- 2-Oxo-glutaric acid reacts with L-valine.